MNXR143276: Phosphatidylglycerol phosphate phosphatase (Ecoli)

Reaction: Phosphatidylglycerophosphate (Ecoli) + 50 H2O = Phosphatidylglycerol (Ecoli) + 50 phosphate
Not balanced or not checked.
Compounds:
- Phosphatidylglycerophosphate (Ecoli) (MNXM740944; biggM:pgp_EC)
- H2O (WATER; mnx:WATER), H2O, charge 0, SMILES [H]O[H]
- Phosphatidylglycerol (Ecoli) (MNXM90562; biggM:pg_EC)
- phosphate (MNXM9; chebi:43474), HO4P, charge -2, SMILES [H]OP(=O)([O-])[O-]
EC numbers: 3.1.3.27 (phosphatidylglycerophosphatase)

The same reaction in each source database:
- BiGG PGPP_EC (Phosphatidylglycerol phosphate phosphatase (Ecoli)): Phosphate + 0.02 Phosphatidylglycerol (Ecoli) = H2O H2O + 0.02 Phosphatidylglycerophosphate (Ecoli)
